Organism: Homo sapiens

Regulation collected from pathway and interaction resources:
MYC (Myc proto-oncogene protein) activates [this gene product] [SPIKE; PMID 17093053]

Intercellular roles and location: intracellular, plasma membrane, receptor

Target: CAMKV
Identifier: Q8NCB2
Protein name: CaM kinase-like vesicle-associated protein